Reaction: diphosphate + a 2,3-dihydroxybenzoyl-[2,3-dihydroxybenzoyl-carrier protein] + AMP = a holo-[2,3-dihydroxybenzoyl-carrier protein] + ATP + 2,3-dihydroxybenzoate
Mass and charge balanced.
Compounds:
- diphosphate (MNXM11; chebi:33019), HO7P2, charge -3, SMILES [H]OP(=O)([O-])OP(=O)([O-])[O-]
- a 2,3-dihydroxybenzoyl-[2,3-dihydroxybenzoyl-carrier protein] (MNXM147916; metacycM:23DHB-EntB), C21H29N3O11PS*2, charge -1, SMILES [*]N[C@@H](COP(=O)([O-])OCC(C)(C)[C@@H](O)C(=O)NCCC(=O)NCCSC(=O)C1=CC=CC(O)=C1O)C([*])=O
- AMP (MNXM728294; chebi:456215), C10H12N5O7P, charge -2, SMILES NC1=NC=NC2=C1N=CN2[C@@H]1O[C@H](COP(=O)([O-])[O-])[C@@H](O)[C@H]1O
- a holo-[2,3-dihydroxybenzoyl-carrier protein] (MNXM147417; metacycM:Holo-EntB), C14H25N3O8PS*2, charge -1, SMILES [*]N[C@@H](COP(=O)([O-])OCC(C)(C)[C@@H](O)C(=O)NCCC(=O)NCCS)C([*])=O
- ATP (MNXM3; chebi:30616), C10H12N5O13P3, charge -4, SMILES NC1=NC=NC2=C1N=CN2[C@@H]1O[C@H](COP(=O)([O-])OP(=O)([O-])OP(=O)([O-])[O-])[C@@H](O)[C@H]1O
- 2,3-dihydroxybenzoate (MNXM455; chebi:36654), C7H5O4, charge -1, SMILES O=C([O-])C1=C(O)C(O)=CC=C1

The same reaction in each source database:
- MetaCyc: 2,3-dihydroxybenzoate + a holo-[2,3-dihydroxybenzoyl-carrier protein] + ATP => a 2,3-dihydroxybenzoyl-[2,3-dihydroxybenzoyl-carrier protein] + AMP + diphosphate

Names: 2,3-dihydroxybenzoate--[aryl-carrier protein] ligase
EC numbers: 6.2.1.71 (2,3-dihydroxybenzoate--[aryl-carrier protein] ligase)
Source identifiers: MetaCyc RXN-19445
MetaNetX MNXR164321
